carbamate hydro-lyase
KEGG reaction R10079
Also called: cyanate hydratase

Equation:
Cyanate + HCO3- + H+ <=> Ammonia + 2 CO2

Compounds:
- CO2 (C00011, CO2)
- Ammonia (C00014, NH3)
- H+ (C00080, H)
- HCO3- (C00288, HCO3)
- Cyanate (C01417, CHNO)

Substrate-product pairs:
- CO2 / HCO3- (RC02807)

Enzymes:
- 4.3.99.2 Transferred to (EC 4.2.1.104)

Orthologs:
- cyanate lyase (cynS, K01725): Arabidopsis CYN; E. coli cynS

Comment:
- two-step reaction (see R03546+R07316)
- bicarbonate is recycled (see R10092)
